MNXR121400: reaction in the MetaNetX namespace

Reaction: CO2 (MNXM13) + 2-amino-5-chlorophenol (MNXM9792) = 2-amino-5-chlorophenyl carbonate (MNXM164104) + H(+) (MNXM1)
Mass and charge balanced.

The same reaction in each source database:
- MetaCyc RXN-18091: 2-amino-5-chlorophenyl carbonate + H+ => 2-amino-5-chlorophenol + CO2
- ModelSEED rxn45126: H+ + 2-amino-5-chlorophenyl carbonate = CO2 + 2-amino-5-chlorophenol
